Illustration of the proposed mechanism by which CENPU promotes triple-negative breast cancer invasion, tumorigenesis and breast CSC properties through the furin-proNGF-NGF signaling pathway
CENPU promotes tumorigenesis and stem cell properties in triple-negative breast cancer by suppressing lysosomal furin degradation. Shujuan Sun, et al. Int J Mol Med. 2025 Dec;56(6). PMC12494301, F7

Illustration of the proposed mechanism by which CENPU promotes triple-negative breast cancer invasion, tumorigenesis and breast CSC properties through the furin-proNGF-NGF signaling pathway. CENPU, centromere protein U; NGF, nerve growth factor; proNGF, NGF precursor; CSC, cancer stem cell; TrKA, tropomyosin receptor kinase A; CRD, cysteine-rich domain; JM, juxtamembrane domain

Text mining of the figure suggests these Homo sapiens genes: NGF, FURIN, CENPU
Text mining of the figure suggests these Mus musculus genes: Ngf, lg, Furin, Cenpu
